# hsa-miR-3925-3p

Organism: Homo sapiens
Source: miRTarBase
Content: experimentally tested microRNA to target interactions; genes are those of the organism named

Weak evidence from HITS-CLIP, PMID 19536157 (22):
CENPO DAO ELP2 FAM131B MGAT5 MVK PPARGC1B RAB40A SHROOM3 SLC16A5 SNAP25 SOCS6 SREK1 STK24 TBC1D21 TENM4 TGFBI TMEM151B TTLL11 UBL4A VMP1 WNK2

Weak evidence from HITS-CLIP, PMID 22927820 (1):
SEPTIN6

Weak evidence from HITS-CLIP, PMID 23313552 (6):
CDK9, GTF3C4, NUP35, RPS21, ZNF594, ZNF682

Weak evidence from HITS-CLIP, PMID 23824327 (29):
A2ML1, CCDC141, CHRFAM7A, CREG2, FBXL20, GSTO2, HS3ST1, INKA2, KDM5B, MEI1, MELK, NCKAP5, NOL10, OXSR1, PHF3, PLPP4, RAB19, RAD51, RRAGC, SCRT2, SERF1A, SERF1B, SIX3, SLC22A9, SPATA13,
TIGAR, TREM1, WSB1, ZBTB3

Weak evidence from HITS-CLIP, PMID 24906430 (1):
REXO2

Weak evidence from HITS-CLIP, PMID 27418678 (2):
- CELF5 (CUGBP Elav-like family member 5)
- SFN (stratifin)

Weak evidence from HITS-CLIP, PMID 28735896 (2):
APOM TMCC2

Weak evidence from PAR-CLIP, PMID 20371350 (20):
PIM3, PRKD1, RADIL, RPS26, TNRC6C, ZFP69B, ZNF107, ZNF215, ZNF254, ZNF286A, ZNF286B, ZNF431, ZNF468, ZNF480, ZNF584, ZNF611, ZNF675, ZNF772, ZNF791, ZNF846

Weak evidence from PAR-CLIP, PMID 21572407 (2):
- ZNF117 (zinc finger protein 117)
- ZNF667 (zinc finger protein 667)

Weak evidence from PAR-CLIP, PMID 22012620 (5):
- CSGALNACT1 (chondroitin sulfate N-acetylgalactosaminyltransferase 1)
- H1-0 (H1.0 linker histone)
- PRLR (prolactin receptor)
- ZNF100 (zinc finger protein 100)
- ZNF678 (zinc finger protein 678)

Weak evidence from PAR-CLIP, PMID 22291592 (2):
- ARF6 (ARF GTPase 6)
- SOWAHA (sosondowah ankyrin repeat domain family member A)

Weak evidence from PAR-CLIP, PMID 23446348 (10):
- MTRNR2L7 (MT-RNR2 like 7 (pseudogene))
- NSFL1C (NSFL1 cofactor)
- PEX13 (peroxisomal biogenesis factor 13)
- ZNF138 (zinc finger protein 138)
- ZNF208 (zinc finger protein 208)
- ZNF440 (zinc finger protein 440)
- ZNF701 (zinc finger protein 701)
- ZNF732 (zinc finger protein 732)
- ZNF83 (zinc finger protein 83)
- ZNF90 (zinc finger protein 90)

Weak evidence from PAR-CLIP, PMID 23592263 (12):
- NCBP3 (nuclear cap binding subunit 3)
- REEP5 (receptor accessory protein 5)
- MAFK (MAF bZIP transcription factor K)
- NR1D2 (nuclear receptor subfamily 1 group D member 2)
- ID3 (inhibitor of DNA binding 3)
- RTL8C (retrotransposon Gag like 8C)
- PLAGL2 (PLAG1 like zinc finger 2)
- FAM217B (family with sequence similarity 217 member B)
- MIMS1 (mitochondrial inner membrane structural 1)
- S1PR3 (sphingosine-1-phosphate receptor 3)
- RARA (retinoic acid receptor alpha)
- RER1 (retention in endoplasmic reticulum sorting receptor 1)

Weak evidence from PAR-CLIP, PMID 24398324 (2):
ZNF669, VAV3

Weak evidence from PAR-CLIP, PMID 26701625 (10):
GATAD2A POLE CCT7 GM2A DPM2 EEF2 LIPH THSD4 FZR1 CYTH2

Weak evidence from PAR-CLIP, PMID 27292025 (7):
KIAA1755, ALDOA, QSOX1, ZNF585A, DAD1, CEP20, SPNS3
